receptor-type tyrosine-protein phosphatase F
KEGG ortholog K05695
Symbol: PTPRF, LAR
EC: 3.1.3.48

[Pathways]
Cell adhesion molecules (map04514)
IgSF CAM signaling (map04517)
Adherens junction (map04520)
Insulin signaling pathway (map04910)
Insulin resistance (map04931)

[Diseases]
Aplasia or hypoplasia of the breasts and/or nipples (H02811)

[Functional classification]
KEGG Orthology (KO) > Brite Hierarchies > Protein families: metabolism > Protein phosphatases and associated proteins
KEGG Orthology (KO) > Brite Hierarchies > Protein families: signaling and cellular processes > Cell adhesion molecules
Enzymes > 3. Hydrolases > 3.1  Acting on ester bonds > 3.1.3  Phosphoric-monoester hydrolases > 3.1.3.48  protein-tyrosine-phosphatase
Protein phosphatases and associated proteins > Protein tyrosine phosphatases (PTPs) > Class I PTPs (Classical) > Receptor PTPs
Cell adhesion molecules > Immunoglobulin superfamily > Type II RPTP family

[Genes in model organisms]
Homo sapiens (human): PTPRF
Mus musculus (house mouse): Ptprf
Drosophila melanogaster (fruit fly): Lar
Caenorhabditis elegans (nematode): ptp-3
Rattus norvegicus (rat): Ptprf
Danio rerio (zebrafish): ptprfa, ptprfb

[Cross-references]
GO: 0005001

[References]
Chagnon MJ et al. Functional significance of the LAR receptor protein tyrosine phosphatase family in development and diseases. Biochem Cell Biol 82:664-75 (2004) doi:10.1139/o04-120
Yang T et al. LAR protein tyrosine phosphatase receptor associates with TrkB and modulates neurotrophic signaling pathways. J Neurobiol 66:1420-36 (2006) doi:10.1002/neu.20291
Harrington RJ et al. The C. elegans LAR-like receptor tyrosine phosphatase PTP-3 and the VAB-1 Eph receptor tyrosine kinase have partly redundant functions in morphogenesis. Development 129:2141-53 (2002)
